Possible Homo sapiens genes, matched automatically to the figure's text: EIF5A, EIF5, EIF5AL1, ACAT1, MAT1A, DHPS, PIEZO1, ODC1, SLC25A21, AMD1, HOXD13, SFTPD

Caption: Solid lines represent the steps catalyzed by the enzymes whose encoding genes are present in the E. histolytica genome, whereas dashed lines indicate those absent or not yet identified. Abbreviations: 5’-MTA, 5’-methylthioadenosine; MAT, S-adenosylmethionine synthetase; ODC, ornithine decarboxylase, AdoMetDC, S-adenosylmethionine decarboxylase; SpdS, spermidine synthase; SpmS, spermine synthase; eIF5A, eukaryotic initiation factor 5A; DHS, deoxyhypusine synthase; DOHH, deoxyhypusine hydroxylase.
Paper: Eukaryotic translation initiation factor 5A and its posttranslational modifications play an important role in proliferation and potentially in differentiation of the human enteric protozoan parasite Entamoeba histolytica. Ghulam Jeelani, et al. PLoS Pathog. 2021 Feb;17(2):e1008909. PMC7909649, F1
Pathway figure: Eukaryotic translation initiation factor 5A and its posttranslational modifications play an important role in proliferation and potentially in differentiation of the human enteric protozoan parasite Entamoeba histolytica
